Cadmium Exposure on the Immune System and Immunoregulation
Effects of Cadmium Exposure on the Immune System and Immunoregulation. Zhineng Wang, et al. Front Immunol. 2021;12:695484. PMC8330548, F2

Effects of Cd exposure on innate immune and adaptive immune cells and their underlying mechanisms. Cd ions can enter cells through Ca channels of the L-type or react with surface structures of the cell. After entering the cell, Cd will affect the secretion of immune cytokines through activating oxidative stress, ERS, NF-κB, VDR/CREB, NLRP3, CYPs, and PI3K/Akt signaling pathway, which in turn decrease cell vitality and induce apoptosis.

Candidate Homo sapiens genes, from OCR of the figure and alias matching: CAT, CD40, VDR, NLRP3, KEAP1
Candidate Mus musculus genes, from OCR of the figure and alias matching: ci, Cat, Cd40, Vdr, Gh, Nlrp3, Keap1
